Regulator: RBR E3 ligase
Type: protein family
Organism: Homo sapiens
Identifier: SIGNOR-PF107
Members: PRKN, ARIH2, RNF144A, RNF144B, CUL9, RNF31, RBCK1, RNF19A, RNF216, ANKIB1, RNF14, ARIH1

Targets:
RBR E3 ligase (protein family) is a component of Ub:RBR_E3 (complex). PMID 34199813